Map2k6 (mitogen-activated protein kinase kinase 6)
Mus musculus, PhosphoSitePlus kinase-substrate dataset

Notation: residue and position, then seven residues on each side, with modifiable residues in lower case

Substrates (2):
- Mapk13 (mitogen-activated protein kinase 13): Y182 TDTEMtGyVVTRWYR in Pkinase (in vivo, human kinase); T180 RHTDTEMtGyVVTRW in Pkinase (in vivo, human kinase)
- Mapk14 (mitogen-activated protein kinase 14): T180 RHtDDEMtGyVAtRW in Pkinase (in vivo and in vitro, human kinase); Y182 tDDEMtGyVAtRWYR in Pkinase (in vivo and in vitro, human kinase)
